Transcriptional Analysis of T Cells Resident in Human Skin
Transcriptional Analysis of T Cells Resident in Human Skin. Jane Li, et al. PLoS One. 2016;11(1):e0148351. PMC4732610, F5

Graphic representation of relative gene expression between skin CD4+ T cells and skin-tropic T cells derived from blood. Cytokines and inflammatory response pathway (WP530) depicted using PathVisio v3.2.1 and WikiPathways. Red-green colour bar denotes magnitude of log2fold-change (green = upregulated in skin, red = upregulated in blood). Similar results were found in CD8+ T cells and for regulatory T cells (data not shown).

Candidate Homo sapiens genes, from OCR of the figure and alias matching: EOS, TH, IL2, IL3, TGFB1, IFNG, IL15, IL4, IL5, IL10, TRA, CD4, TRB, IL13, CSF2, CXCL1, IFNB1, TNF, HLA-DRA, CSF1, CSF3, CXCL2, IL11
